iRC1080: N-Glycan biosynthesis
Organism: Chlamydomonas reinhardtii
26 reactions and 17 genes.

reaction | equation | compartment | EC | gene rule | PMID
Chitobiosyldiphosphodolichol beta-mannosyltransferase | PP-Dol(-a1)GlcNAc(4-b1)GlcNAc + GDP-D-mannose => PP-Dol(-a1)GlcNAc(4-b1)GlcNAc(4-b1)Man + GDP + H+ | cytosol | - | CRv4_Au5_s12_g3402_t1 | -
Alpha-1,3-mannosyltransferase (doldpglcnacglcnacmanman) | PP-Dol(-a1)GlcNAc(4-b1)GlcNAc(4-b1)Man + GDP-D-mannose => PP-Dol(-a1)GlcNAc(4-b1)GlcNAc(4-b1)Man(3-a1)Man + GDP + H+ | cytosol | - | CRv4_Au5_s14_g5384_t1 | -
Alpha-1,6-mannosyltransferase (doldpglcnacglcnacman(man)man) | PP-Dol(-a1)GlcNAc(4-b1)GlcNAc(4-b1)Man(3-a1)Man + GDP-D-mannose => PP-Dol(-a1)GlcNAc(4-b1)GlcNAc(4-b1)Man[(6-a1)Man](3-a1)Man + GDP + H+ | cytosol | - | CRv4_Au5_s14_g5384_t1 | -
Alpha-1,2-mannosyltransferase (doldpglcnacglcnacman(man)manman) | PP-Dol(-a1)GlcNAc(4-b1)GlcNAc(4-b1)Man[(6-a1)Man](3-a1)Man + GDP-D-mannose => PP-Dol(-a1)GlcNAc(4-b1)GlcNAc(4-b1)Man[(6-a1)Man](3-a1)Man(2-a1)Man + GDP + H+ | cytosol | - | CRv4_Au5_s14_g5384_t1 | -
Alpha-1,2-mannosyltransferase (doldpglcnacglcnacman(man)manmanman) | PP-Dol(-a1)GlcNAc(4-b1)GlcNAc(4-b1)Man[(6-a1)Man](3-a1)Man(2-a1)Man + GDP-D-mannose => PP-Dol(-a1)GlcNAc(4-b1)GlcNAc(4-b1)Man[(6-a1)Man](3-a1)Man(2-a1)Man(2-a1)Man + GDP + H+ | cytosol | - | CRv4_Au5_s14_g5384_t1 | -
Dolichyl-phosphate-mannose-glycolipid alpha-mannosyltransferase (doldpglcnacglcnacman(manman)manmanman) | PP-Dol(-a1)GlcNAc(4-b1)GlcNAc(4-b1)Man[(6-a1)Man](3-a1)Man(2-a1)Man(2-a1)Man + Dolichyl phosphate D mannose C21H38O9P => PP-Dol(-a1)GlcNAc(4-b1)GlcNAc(4-b1)Man[(6-a1)Man(3-a1)Man](3-a1)Man(2-a1)Man(2-a1)Man + Dolichol phosphate C15H27O4P + H+ | cytosol | - | - | -
Alpha-1,2-mannosyltransferase (doldpglcnacglcnacman(manmanman)manmanman) | PP-Dol(-a1)GlcNAc(4-b1)GlcNAc(4-b1)Man[(6-a1)Man(3-a1)Man](3-a1)Man(2-a1)Man(2-a1)Man + Dolichyl phosphate D mannose C21H38O9P => PP-Dol(-a1)GlcNAc(4-b1)GlcNAc(4-b1)Man[(6-a1)Man(3-a1)Man(2-a1)Man](3-a1)Man(2-a1)Man(2-a1)Man + Dolichol phosphate C15H27O4P + H+ | cytosol | - | CRv4_Au5_s14_g5384_t1 | -
Dolichyl-phosphate-mannose-glycolipid alpha-mannosyltransferase (doldpglcnacglcnacman(man(man)manman)manmanman) | PP-Dol(-a1)GlcNAc(4-b1)GlcNAc(4-b1)Man[(6-a1)Man(3-a1)Man(2-a1)Man](3-a1)Man(2-a1)Man(2-a1)Man + Dolichyl phosphate D mannose C21H38O9P => PP-Dol(-a1)GlcNAc(4-b1)GlcNAc(4-b1)Man[(6-a1)Man[(6-a1)Man](3-a1)Man(2-a1)Man](3-a1)Man(2-a1)Man(2-a1)Man + Dolichol phosphate C15H27O4P + H+ | cytosol | - | - | -
Alpha-1,2-mannosyltransferase (doldpglcnacglcnacman(man(manman)manman)manmanman) | PP-Dol(-a1)GlcNAc(4-b1)GlcNAc(4-b1)Man[(6-a1)Man[(6-a1)Man](3-a1)Man(2-a1)Man](3-a1)Man(2-a1)Man(2-a1)Man + Dolichyl phosphate D mannose C21H38O9P => PP-Dol(-a1)GlcNAc(4-b1)GlcNAc(4-b1)Man[(6-a1)Man[(6-a1)Man(2-a1)Man](3-a1)Man(2-a1)Man](3-a1)Man(2-a1)Man(2-a1)Man + Dolichol phosphate C15H27O4P + H+ | cytosol | - | CRv4_Au5_s14_g5384_t1 | -
Alpha-1,3-glucosyltransferase (doldpglcnacglcnacman(man(manman)manman)manmanmanglc) | PP-Dol(-a1)GlcNAc(4-b1)GlcNAc(4-b1)Man[(6-a1)Man[(6-a1)Man(2-a1)Man](3-a1)Man(2-a1)Man](3-a1)Man(2-a1)Man(2-a1)Man + Dolichyl beta-D-glucosyl phosphate => PP-Dol(-a1)GlcNAc(4-b1)GlcNAc(4-b1)Man[(6-a1)Man[(6-a1)Man(2-a1)Man](3-a1)Man(2-a1)Man](3-a1)Man(2-a1)Man(2-a1)Man(3-a1)Glc + Dolichol phosphate C15H27O4P + H+ | cytosol | - | - | -
Alpha-1,3-glucosyltransferase (doldpglcnacglcnacman(man(manman)manman)manmanmanglcglc) | PP-Dol(-a1)GlcNAc(4-b1)GlcNAc(4-b1)Man[(6-a1)Man[(6-a1)Man(2-a1)Man](3-a1)Man(2-a1)Man](3-a1)Man(2-a1)Man(2-a1)Man(3-a1)Glc + Dolichyl beta-D-glucosyl phosphate => PP-Dol(-a1)GlcNAc(4-b1)GlcNAc(4-b1)Man[(6-a1)Man[(6-a1)Man(2-a1)Man](3-a1)Man(2-a1)Man](3-a1)Man(2-a1)Man(2-a1)Man(3-a1)Glc(3-a1)Glc + Dolichol phosphate C15H27O4P + H+ | cytosol | - | - | -
Alpha-1,2-glucosyltransferase (doldpglcnacglcnacman(man(manman)manman)manmanmanglcglcglc) | PP-Dol(-a1)GlcNAc(4-b1)GlcNAc(4-b1)Man[(6-a1)Man[(6-a1)Man(2-a1)Man](3-a1)Man(2-a1)Man](3-a1)Man(2-a1)Man(2-a1)Man(3-a1)Glc(3-a1)Glc + Dolichyl beta-D-glucosyl phosphate => PP-Dol(-a1)GlcNAc(4-b1)GlcNAc(4-b1)Man[(6-a1)Man[(6-a1)Man(2-a1)Man](3-a1)Man(2-a1)Man](3-a1)Man(2-a1)Man(2-a1)Man(3-a1)Glc(3-a1)Glc(2-a1)Glc + Dolichol phosphate C15H27O4P + H+ | cytosol | - | - | -
Dolichyl-diphosphooligosaccharide-protein glycotransferase | Asn X Ser FSLASH Thr l + PP-Dol(-a1)GlcNAc(4-b1)GlcNAc(4-b1)Man[(6-a1)Man[(6-a1)Man(2-a1)Man](3-a1)Man(2-a1)Man](3-a1)Man(2-a1)Man(2-a1)Man(3-a1)Glc(3-a1)Glc(2-a1)Glc => Asn(-b1)GlcNAc(4-b1)GlcNAc(4-b1)Man[(6-a1)Man[(6-a1)Man(2-a1)Man](3-a1)Man(2-a1)Man](3-a1)Man(2-a1)Man(2-a1)Man(3-a1)Glc(3-a1)Glc(2-a1)Glc + Dolichyl diphosphate + 3 H+ | cytosol | - | (CRv4_Au5_s12_g3532_t1 and CRv4_Au5_s8_g14831_t1 and CRv4_Au5_s14_g5343_t1 and CRv4_Au5_s2_g9234_t1) or (CRv4_Au5_s12_g3532_t1 and CRv4_Au5_s8_g14831_t1 and CRv4_Au5_s14_g5343_t1 and CRv4_Au5_s7_g14042_t1) | -
Mannosyl-oligosaccharide glucosidase (asnglcnacglcnacman(man(manman)manman)manmanmanglcglc) (glc-A) | Asn(-b1)GlcNAc(4-b1)GlcNAc(4-b1)Man[(6-a1)Man[(6-a1)Man(2-a1)Man](3-a1)Man(2-a1)Man](3-a1)Man(2-a1)Man(2-a1)Man(3-a1)Glc(3-a1)Glc(2-a1)Glc + H2O => Alpha-D-glucose + Asn(-b1)GlcNAc(4-b1)GlcNAc(4-b1)Man[(6-a1)Man[(6-a1)Man(2-a1)Man](3-a1)Man(2-a1)Man](3-a1)Man(2-a1)Man(2-a1)Man(3-a1)Glc(3-a1)Glc | cytosol | - | CRv4_Au5_s13_g4660_t1 | -
Glucan 1,3-alpha-glucosidase (asnglcnacglcnacman(man(manman)manman)manmanmanglc) (glc-A) | Asn(-b1)GlcNAc(4-b1)GlcNAc(4-b1)Man[(6-a1)Man[(6-a1)Man(2-a1)Man](3-a1)Man(2-a1)Man](3-a1)Man(2-a1)Man(2-a1)Man(3-a1)Glc(3-a1)Glc + H2O => Alpha-D-glucose + Asn(-b1)GlcNAc(4-b1)GlcNAc(4-b1)Man[(6-a1)Man[(6-a1)Man(2-a1)Man](3-a1)Man(2-a1)Man](3-a1)Man(2-a1)Man(2-a1)Man(3-a1)Glc | cytosol | - | CRv4_Au5_s3_g10955_t1 | -
Glucan 1,3-alpha-glucosidase (asnglcnacglcnacman(man(manman)manman)manmanman) (glc-A) | Asn(-b1)GlcNAc(4-b1)GlcNAc(4-b1)Man[(6-a1)Man[(6-a1)Man(2-a1)Man](3-a1)Man(2-a1)Man](3-a1)Man(2-a1)Man(2-a1)Man(3-a1)Glc + H2O => Alpha-D-glucose + Asn(-b1)GlcNAc(4-b1)GlcNAc(4-b1)Man[(6-a1)Man[(6-a1)Man(2-a1)Man](3-a1)Man(2-a1)Man](3-a1)Man(2-a1)Man(2-a1)Man | cytosol | - | CRv4_Au5_s3_g10955_t1 | -
Mannosyl-oligosaccharide 1,2-alpha-mannosidase (asnglcnacglcnacman(man(man)man)man) | Asn(-b1)GlcNAc(4-b1)GlcNAc(4-b1)Man[(6-a1)Man[(6-a1)Man(2-a1)Man](3-a1)Man(2-a1)Man](3-a1)Man(2-a1)Man(2-a1)Man + 4 H2O => Asn(-b1)GlcNAc(4-b1)GlcNAc(4-b1)Man[(6-a1)Man[(6-a1)Man](3-a1)Man](3-a1)Man + 4 D-Mannose | cytosol | - | CRv4_Au5_s7_g14169_t1 | -
Mannosyl-oligosaccharide 1,3-1,6-alpha-mannosidase (asnglcnacglcnacman(man)man) | Asn(-b1)GlcNAc(4-b1)GlcNAc(4-b1)Man[(6-a1)Man[(6-a1)Man](3-a1)Man](3-a1)Man + 2 H2O => Asn(-b1)GlcNAc(4-b1)GlcNAc(4-b1)Man[(6-a1)Man](3-a1)Man + 2 D-Mannose | cytosol | - | CRv4_Au5_s10_g404_t1 | -
Glucan 1,3-alpha-glucosidase (asnglcnacglcnacman(man(manman)manman)manmanman) (glc-B) | Asn(-b1)GlcNAc(4-b1)GlcNAc(4-b1)Man[(6-a1)Man[(6-a1)Man(2-a1)Man](3-a1)Man(2-a1)Man](3-a1)Man(2-a1)Man(2-a1)Man(3-a1)Glc + H2O => Asn(-b1)GlcNAc(4-b1)GlcNAc(4-b1)Man[(6-a1)Man[(6-a1)Man(2-a1)Man](3-a1)Man(2-a1)Man](3-a1)Man(2-a1)Man(2-a1)Man + D-Glucose | cytosol | - | CRv4_Au5_s3_g10955_t1 | -
Glucan 1,3-alpha-glucosidase (asnglcnacglcnacman(man(manman)manman)manmanmanglc) (glc-B) | Asn(-b1)GlcNAc(4-b1)GlcNAc(4-b1)Man[(6-a1)Man[(6-a1)Man(2-a1)Man](3-a1)Man(2-a1)Man](3-a1)Man(2-a1)Man(2-a1)Man(3-a1)Glc(3-a1)Glc + H2O => Asn(-b1)GlcNAc(4-b1)GlcNAc(4-b1)Man[(6-a1)Man[(6-a1)Man(2-a1)Man](3-a1)Man(2-a1)Man](3-a1)Man(2-a1)Man(2-a1)Man(3-a1)Glc + D-Glucose | cytosol | - | CRv4_Au5_s3_g10955_t1 | -
Mannosyl-oligosaccharide glucosidase (asnglcnacglcnacman(man(manman)manman)manmanmanglcglc) (glc-B) | Asn(-b1)GlcNAc(4-b1)GlcNAc(4-b1)Man[(6-a1)Man[(6-a1)Man(2-a1)Man](3-a1)Man(2-a1)Man](3-a1)Man(2-a1)Man(2-a1)Man(3-a1)Glc(3-a1)Glc(2-a1)Glc + H2O => Asn(-b1)GlcNAc(4-b1)GlcNAc(4-b1)Man[(6-a1)Man[(6-a1)Man(2-a1)Man](3-a1)Man(2-a1)Man](3-a1)Man(2-a1)Man(2-a1)Man(3-a1)Glc(3-a1)Glc + D-Glucose | cytosol | - | CRv4_Au5_s13_g4660_t1 | -
Dolichyl-diphosphate phosphohydrolase | Dolichyl diphosphate + H2O => Dolichol phosphate C15H27O4P + H+ + Phosphate | cytosol | 3.6.1.43 | CRv4_Au5_s6_g13302_t1 | -
Dolichyl-phosphate beta-D-mannosyltransferase | Dolichol phosphate C15H27O4P + GDP-D-mannose => Dolichyl phosphate D mannose C21H38O9P + GDP | cytosol | - | CRv4_Au5_s3_g10178_t1 | -
UDP-GlcNAc:dolichyl-phosphate N-acetylglucosaminephosphotransferase | Dolichol phosphate C15H27O4P + 2 H+ + UDP-N-acetyl-D-glucosamine => PP-Dol(-a1)GlcNAc + UMP | cytosol | - | CRv4_Au5_s16_g6321_t1 | -
UDP-GlcNAc:dolichyl-pyrophosphoryl-GlcNAc GlcNAc transferase | PP-Dol(-a1)GlcNAc + UDP-N-acetyl-D-glucosamine => PP-Dol(-a1)GlcNAc(4-b1)GlcNAc + H+ + UDP | cytosol | - | CRv4_Au5_s13_g4777_t1 or CRv4_Au5_s16_g6452_t1 | -
Dolichyl-phosphate beta-glucosyltransferase | Dolichol phosphate C15H27O4P + UDPglucose => Dolichyl beta-D-glucosyl phosphate + UDP | cytosol | 2.4.1.117 | CRv4_Au5_s16_g6119_t1 | -